Slc6a11+Gad2
Organism: Mus musculus

Receptors in cell-cell communication lists:
Gabbr1 (Gamma-aminobutyric acid type B receptor subunit 1): listed by CellChatDB v2; GABA-B signalling; non-protein signaling; PMID 32871173, 30541966
Gabbr2 (Gamma-aminobutyric acid type B receptor subunit 2): listed by CellChatDB v2; GABA-B signalling; non-protein signaling; PMID 32871173, 30541966
Gabra1+Gabrb2: listed by CellChatDB v2; GABA-A signalling; non-protein signaling; PMID 34417930, 23038269
Gabra1+Gabrb2+Gabrd: listed by CellChatDB v2; GABA-A signalling; non-protein signaling; PMID 34417930, 23038269
Gabra1+Gabrb2+Gabrg2: listed by CellChatDB v2; GABA-A signalling; non-protein signaling; PMID 34417930, 23038269
Gabra1+Gabrb3: listed by CellChatDB v2; GABA-A signalling; non-protein signaling; PMID 34417930, 23038269
Gabra1+Gabrb3+Gabrg2: listed by CellChatDB v2; GABA-A signalling; non-protein signaling; PMID 34417930, 23038269
Gabra2+Gabrb3+Gabrg2: listed by CellChatDB v2; GABA-A signalling; non-protein signaling; PMID 34417930, 23038269
Gabra3+Gabrb3+Gabre: listed by CellChatDB v2; GABA-A signalling; non-protein signaling; PMID 34417930, 23038269
Gabra3+Gabrb3+Gabrg2: listed by CellChatDB v2; GABA-A signalling; non-protein signaling; PMID 34417930, 23038269
Gabra3+Gabrb3+Gabrq: listed by CellChatDB v2; GABA-A signalling; non-protein signaling; PMID 34417930, 23038269
Gabra4+Gabrb2+Gabrd: listed by CellChatDB v2; GABA-A signalling; non-protein signaling; PMID 34417930, 23038269
Gabra4+Gabrb3+Gabrd: listed by CellChatDB v2; GABA-A signalling; non-protein signaling; PMID 34417930, 23038269
Gabra4+Gabrb3+Gabrg2: listed by CellChatDB v2; GABA-A signalling; non-protein signaling; PMID 34417930, 23038269
Gabra5+Gabrb3+Gabrg2: listed by CellChatDB v2; GABA-A signalling; non-protein signaling; PMID 34417930, 23038269
Gabra6+Gabrb3+Gabrd: listed by CellChatDB v2; GABA-A signalling; non-protein signaling; PMID 34417930, 23038269
Gabra6+Gabrb3+Gabrg2: listed by CellChatDB v2; GABA-A signalling; non-protein signaling; PMID 34417930, 23038269